MNXR195511: NADH dehydrogenase (menaquinone-8 & 3 protons) (periplasm)

Reaction: 3 PMF [side 1] + NADH [side 1] + menaquinone-8 [side 1] + H(+) [side 1] = 3 PMF [side 2] + menaquinol-8 [side 1] + NAD(+) [side 1]
Mass and charge balanced. Transport between compartments.
Compounds:
- PMF (MNXM01; mnx:PMF), H, charge 1, SMILES [H+]
- NADH (MNXM10; chebi:57945), C21H27N7O14P2, charge -2, SMILES NC(=O)C1=CN([C@@H]2O[C@H](COP(=O)([O-])OP(=O)([O-])OC[C@H]3O[C@@H](N4C=NC5=C4N=CN=C5N)[C@H](O)[C@@H]3O)[C@@H](O)[C@H]2O)C=CC1
- menaquinone-8 (MNXM1370054; chebi:44027), C51H72O2, charge 0, SMILES CC(C)=CCC/C(C)=C/CC/C(C)=C/CC/C(C)=C/CC/C(C)=C/CC/C(C)=C/CC/C(C)=C/CC/C(C)=C/CC1=C(C)C(=O)C2=C(C=CC=C2)C1=O
- H(+) (MNXM1; mnx:PROTON), H, charge 1, SMILES [H+]
- menaquinol-8 (MNXM1368770; chebi:61684), C51H74O2, charge 0, SMILES CC(C)=CCC/C(C)=C/CC/C(C)=C/CC/C(C)=C/CC/C(C)=C/CC/C(C)=C/CC/C(C)=C/CC/C(C)=C/CC1=C(C)C(O)=C2C=CC=CC2=C1O
- NAD(+) (MNXM8; chebi:57540), C21H26N7O14P2, charge -1, SMILES NC(=O)C1=CC=C[N+]([C@@H]2O[C@H](COP(=O)([O-])OP(=O)([O-])OC[C@H]3O[C@@H](N4C=NC5=C4N=CN=C5N)[C@H](O)[C@@H]3O)[C@@H](O)[C@H]2O)=C1
EC numbers: 1.6.5.3 (Transferred entry: 7.1.1.2)

The same reaction in each source database:
- ModelSEED rxn08973 (NADH dehydrogenase (menaquinone-8 & 3 protons) (periplasm); NADH dehydrogenase (menaquinone-8 & 3 protons); NADH17pp): NADH [inside] + 4 H+ [inside] + Menaquinone 8 [inside] = NAD [inside] + 3 H+ [outside] + Menaquinol 8 [inside]
- ModelSEED rxn30497 (NADH dehydrogenase (menaquinone-8 & 3 protons); NADH22): NADH [inside] + 4 H+ [inside] + Menaquinone 8 [inside] = NAD [inside] + 3 H+ [outside] + Menaquinol 8 [inside]
